MNXR181338: alcohol dehydrogenase [NAD(P)+]

Reaction: NADH + (2E)-geranial + H(+) = (R)-alpha-terpineol + NAD(+)
Mass and charge balanced.
Compounds:
- NADH (MNXM10; chebi:57945), C21H27N7O14P2, charge -2, SMILES NC(=O)C1=CN([C@@H]2O[C@H](COP(=O)([O-])OP(=O)([O-])OC[C@H]3O[C@@H](N4C=NC5=C4N=CN=C5N)[C@H](O)[C@@H]3O)[C@@H](O)[C@H]2O)C=CC1
- (2E)-geranial (MNXM1368412; chebi:16980), C10H16O, charge 0, SMILES CC(C)=CCC/C(C)=C/C=O
- H(+) (MNXM1; mnx:PROTON), H, charge 1, SMILES [H+]
- (R)-alpha-terpineol (MNXM734482; chebi:300), C10H18O, charge 0, SMILES CC1=CC[C@H](C(C)(C)O)CC1
- NAD(+) (MNXM8; chebi:57540), C21H26N7O14P2, charge -1, SMILES NC(=O)C1=CC=C[N+]([C@@H]2O[C@H](COP(=O)([O-])OP(=O)([O-])OC[C@H]3O[C@@H](N4C=NC5=C4N=CN=C5N)[C@H](O)[C@@H]3O)[C@@H](O)[C@H]2O)=C1
EC numbers: 1.1.1.71 (alcohol dehydrogenase [NAD(P)(+)])

The same reaction in each source database:
- ModelSEED rxn36003 (alcohol dehydrogenase [NAD(P)+]; ALCOHOL-DEHYDROGENASE-NADP+-RXN.c.metaexp.CPD-14023_GERANIAL_NAD_NADH; alcohol dehydrogenase [NAD(P)]; alcohol:NAD(P)+ oxidoreductase; aldehyde reductase (NADPH/NADH); retinal reductase): NAD + (R)-(+)-alpha-Terpineol = NADH + H+ + Geranial
